One subsystem of iJN1463, a genome-scale metabolic model of Pseudomonas putida KT2440: 217 reactions and 131 genes.

- 2,5-diketo-D-gluconate [periplasm] + H+ [periplasm] <=> 2,5-diketo-D-gluconate [cytosol] + H+ [cytosol]. 2 5 diketo D gluconate transport via proton symport  reversible  periplasm, no gene assigned.
- 2-Dehydro-D-gluconate [periplasm] + H+ [periplasm] => 2-Dehydro-D-gluconate [cytosol] + H+ [cytosol]. 2 ketogluconate transporter, encoded by kguT.
- 3,4-Dihydroxy-trans-cinnamate [periplasm] <=> 3,4-Dihydroxy-trans-cinnamate [cytosol]. DHCINM transport via diffusion   periplasm, no gene assigned.
- 3,4-Dihydroxy-L-phenylalanine [periplasm] + H+ [periplasm] => 3,4-Dihydroxy-L-phenylalanine [cytosol] + H+ [cytosol]. 3 4 Dihydroxy L phenylalanine transport, no gene assigned.
- Cis-Aconitate [periplasm] + Sodium [periplasm] => Cis-Aconitate [cytosol] + Sodium [cytosol]. Citrate transport via sodium symport  periplasm, encoded by PP_1416 and PP_1417 and PP_1418.
- O-Acetyl-L-serine [cytosol] => O-Acetyl-L-serine [periplasm]. O-Acetyl-L-serine export via facilitated transport, encoded by eamA.
- Allantoin [periplasm] + H+ [periplasm] <=> Allantoin [cytosol] + H+ [cytosol]. Allantoin transport in via proton symport (periplasm), encoded by PP_4309.
- Ampicillin [periplasm] => Ampicillin [cytosol]. Ampicilin transport  periplasm, no gene assigned.
- L-Arginine [periplasm] + Ornithine [cytosol] <=> L-Arginine [cytosol] + Ornithine [periplasm]. Arginine/ornithine antiporter (periplasm), encoded by arcD-I or arcD-II.
- L-Arginine [periplasm] + H+ [periplasm] => L-Arginine [cytosol] + H+ [cytosol]. L lysine transport in via proton symport  periplasm, encoded by rocE.
- Arsenate [periplasm] + H+ [periplasm] => Arsenate [cytosol] + H+ [cytosol]. Arsenate reversible transport via symport (periplasm), encoded by pitB or PP_4103.
- Benzoate [periplasm] + H+ [periplasm] <=> Benzoate [cytosol] + H+ [cytosol]. Benzoate transport in via proton symport (periplasm), encoded by benK.
- Benzoate [periplasm] + 2 H+ [periplasm] => Benzoate [cytosol] + 2 H+ [cytosol]. Benzoate transport in via proton symport  2H, encoded by dctA-I.
- Catechol [periplasm] <=> Catechol [cytosol]. Catechol transport via diffusion   periplasm, no gene assigned.
- Calcium [cytosol] + Sodium [periplasm] <=> Calcium [periplasm] + Sodium [cytosol]. Calcium / sodium antiporter (1:1), encoded by PP_0928.
- Cadmium [periplasm] => Cadmium [cytosol]. Cadmium (+2) transport in via permease (no H+), no gene assigned.
- Creatine cytosol [periplasm] + H+ [periplasm] <=> Creatine cytosol [cytosol] + H+ [cytosol]. Creatine transport via proton symport  reversible  periplasm, encoded by PP_3666.
- Chromite [periplasm] => Chromite [cytosol]. Chromite transport   periplasm to  cytoplasm, no gene assigned.
- Creatinine [periplasm] + H+ [periplasm] <=> Creatinine [cytosol] + H+ [cytosol]. Cretinine transport via proton symport  reversible  periplasm, no gene assigned.
- Cytosine [periplasm] + H+ [periplasm] => Cytosine [cytosol] + H+ [cytosol]. Cytosine transport in via proton symport (periplasm), encoded by codB.
- Copper [periplasm] => Copper [cytosol]. Copper transport in via permease (no H+), no gene assigned.
- Cu+ [periplasm] => Cu+ [cytosol]. Copper transport out via permease (no H+), no gene assigned.
- Hydrogen cyanide [periplasm] + H+ [periplasm] => Hydrogen cyanide [cytosol] + H+ [cytosol]. Cyanate transport via proton symport  periplasm, encoded by PP_3751 or PP_0970.
- L-Cysteine [cytosol] => L-Cysteine [periplasm]. L-cysteine export via facilitated transport, encoded by eamA.
- Ethanolamine [periplasm] + H+ [periplasm] => Ethanolamine [cytosol] + H+ [cytosol]. Ethanolamine transport in via proton symport, encoded by PP_0544.
- Ethanol [periplasm] <=> Ethanol [cytosol]. Ethanol reversible transport via diffusion (periplasm), encoded by PP_s0001.
- Formaldehyde [periplasm] <=> Formaldehyde [cytosol]. Formaldehyde transport via diffusion (periplasm), no gene assigned.
- ATP [cytosol] + Ferribactin Pputida KT2440 specific [cytosol] + H2O [cytosol] => ADP [cytosol] + Ferribactin Pputida KT2440 specific [periplasm] + H+ [cytosol] + Phosphate [cytosol]. Ferribactin  ABC system  cytoplasm to periplasm, encoded by pvdE.
- Ferulate [periplasm] <=> Ferulate [cytosol]. Ferulate transport via diffusion   periplasm, no gene assigned.
- Formate [periplasm] + H+ [periplasm] => Formate [cytosol] + H+ [cytosol]. Formate transport via proton symport (uptake only, periplasm), encoded by yfdC.
- Fumarate [periplasm] + 2 H+ [periplasm] => Fumarate [cytosol] + 2 H+ [cytosol]. Fumarate transport via proton symport (2 H) (periplasm), encoded by dctA-I.
- ATP [cytosol] + Sn-Glycero-3-phosphoethanolamine [periplasm] + H2O [cytosol] => ADP [cytosol] + Sn-Glycero-3-phosphoethanolamine [cytosol] + H+ [cytosol] + Phosphate [cytosol]. Sn-glycerol-3-phosphoethanolamine transport via ABC system (periplasm), no gene assigned.
- ATP [cytosol] + Glycerophosphoglycerol [periplasm] + H2O [cytosol] => ADP [cytosol] + Glycerophosphoglycerol [cytosol] + H+ [cytosol] + Phosphate [cytosol]. Sn-glycerol-3-phosphoglycerol transport via ABC system (periplasm), no gene assigned.
- D-Galactarate [periplasm] + H+ [periplasm] <=> D-Galactarate [cytosol] + H+ [cytosol]. D-galactarte transport via proton symport, reversible (periplasm), encoded by gudP or PP_4758 or PP_1710.
- D-Galacturonate [periplasm] + H+ [periplasm] <=> D-Galacturonate [cytosol] + H+ [cytosol]. D-galacturonate transport via proton symport, reversible (periplasm), encoded by PP_1167 and dctP and PP_1168.
- Gallic acid [periplasm] + H+ [periplasm] <=> Gallic acid [cytosol] + H+ [cytosol]. GAproton symport transport, encoded by PP_2519.
- ATP [cytosol] + Glycolaldehyde [periplasm] + H2O [cytosol] => ADP [cytosol] + Glycolaldehyde [cytosol] + H+ [cytosol] + Phosphate [cytosol]. Glycaldehyde transport via ABC system  periplasm, encoded by PP_2673 and PP_2676.
- D-Gluconate [periplasm] + H+ [periplasm] <=> D-Gluconate [cytosol] + H+ [cytosol]. D-gluconate transport via proton symport, reversible (periplasm), encoded by gntT or PP_0652.
- D-Glucarate [periplasm] + H+ [periplasm] <=> D-Glucarate [cytosol] + H+ [cytosol]. D-glucarate transport via proton symport, reversible (periplasm), encoded by gudP or PP_4758 or PP_1710.
- D-Glucuronate [periplasm] + H+ [periplasm] <=> D-Glucuronate [cytosol] + H+ [cytosol]. D-glucuronate transport via proton symport, reversible (periplasm), encoded by PP_1167 and dctP and PP_1168.
- Glutarate [periplasm] + H+ [periplasm] <=> Glutarate [cytosol] + H+ [cytosol]. Glutarate reversible transport via symport  periplasm, encoded by kgtP.
- L-Glutamate [periplasm] + H+ [periplasm] => L-Glutamate [cytosol] + H+ [cytosol]. L-glutamate transport via proton symport, reversible (periplasm), encoded by gltP.
- L-Glutamate [periplasm] + Sodium [periplasm] => L-Glutamate [cytosol] + Sodium [cytosol]. Na+/glutamate symport (periplasm), encoded by gltS.
- D-Glyceraldehyde [periplasm] <=> D-Glyceraldehyde [cytosol]. Glyceraldehyde facilitated diffusion (periplasm), encoded by glpF.
- Glycine betaine [periplasm] + H+ [periplasm] => Glycine betaine [cytosol] + H+ [cytosol]. Glycine betaine transport via proton symport (periplasm), encoded by proP.
- Glycine betaine [periplasm] + Sodium [periplasm] => Glycine betaine [cytosol] + Sodium [cytosol]. Betaine transport  sodium symport, encoded by betT-II or betT-I or betT-III or PP_5374.
- (R)-Glycerate [periplasm] + H+ [periplasm] <=> (R)-Glycerate [cytosol] + H+ [cytosol]. D-glycerate transport via proton symport, reversible (periplasm), encoded by gudP.
- Glycolate [periplasm] + H+ [periplasm] <=> Glycolate [cytosol] + H+ [cytosol]. Glycolate transport via proton symport, reversible (periplasm), encoded by lldP.
- Glycolate [periplasm] + Sodium [periplasm] => Glycolate [cytosol] + Sodium [cytosol]. Glycolate transport via sodium symport (periplasm), encoded by actP-I.
- Glycerol [cytosol] <=> Glycerol [periplasm]. Glycerol transport via channel (periplasm), encoded by glpF.
- Glycine [periplasm] + H+ [periplasm] => Glycine [cytosol] + H+ [cytosol]. Glycine transport in via proton symport (periplasm), encoded by cycA.
- Glycine [periplasm] + Sodium [periplasm] => Glycine [cytosol] + Sodium [cytosol]. Glycine transport in via sodium symport (periplasm), encoded by PP_0496.
- Guanine [periplasm] + H+ [periplasm] => Guanine [cytosol] + H+ [cytosol]. Guanine transport in via proton symport (periplasm), encoded by uacT or PP_4284.
- H2O [periplasm] <=> H2O [cytosol]. H2O transport via diffusion (periplasm), encoded by aqpZ or PP_s0001.
- Hydrogen sulfide [cytosol] => Hydrogen sulfide [periplasm]. H2s transport (periplasm), no gene assigned.
- 3 Hydroxy 4 acetylthiobutanoic acid [periplasm] <=> 3 Hydroxy 4 acetylthiobutanoic acid [cytosol]. S 3 Hydroxyacetylthio acid transport diffusion C40   periplasm, no gene assigned.
- Mercury charged 2 [periplasm] => Mercury charged 2 [cytosol]. Mercury  Hg2  transport via diffusion  periplasm to cytoplasm, no gene assigned.
- H+ [periplasm] + Homogentisate [periplasm] => H+ [cytosol] + Homogentisate [cytosol]. Homogentisate transport in via proton symport  periplam, no gene assigned.
- H+ [periplasm] + L-Histidine [periplasm] <=> H+ [cytosol] + L-Histidine [cytosol]. L-histidine reversible transport via proton symport (periplasm), encoded by aroP-I or yhhS.
- H+ [periplasm] + Hypoxanthine [periplasm] => H+ [cytosol] + Hypoxanthine [cytosol]. Hypoxanthine transport in via proton symport (periplasm), encoded by PP_4284.
- Isocitrate [periplasm] + Sodium [periplasm] => Isocitrate [cytosol] + Sodium [cytosol]. Citrate transport via sodium symport  periplasm, encoded by PP_1416 and PP_1417 and PP_1418.
- H+ [periplasm] + Isocitrate [periplasm] <=> H+ [cytosol] + Isocitrate [cytosol]. Isocitrate transport in via proton symport, encoded by yraO or citN or PP_2703.
- H+ [periplasm] + L-Isoleucine [periplasm] <=> H+ [cytosol] + L-Isoleucine [cytosol]. L-isoleucine reversible transport via proton symport (periplasm), encoded by brnQ.
- Indole [periplasm] => Indole [cytosol]. Indole transport diffusion   irreversible, no gene assigned.
- H+ [periplasm] + L-Leucine [periplasm] <=> H+ [cytosol] + L-Leucine [cytosol]. L-leucine reversible transport via proton symport (periplasm), encoded by brnQ.
- H+ [periplasm] + L-Lactate [periplasm] <=> H+ [cytosol] + L-Lactate [cytosol]. L-lactate reversible transport via proton symport (periplasm), encoded by lldP.
- 2 H+ [periplasm] + D-Malate [periplasm] => 2 H+ [cytosol] + D-Malate [cytosol]. D-Malate transport via proton symport (2 H) (periplasm), no gene assigned.
- 2 H+ [periplasm] + L-Malate [periplasm] => 2 H+ [cytosol] + L-Malate [cytosol]. Malate transport via proton symport (2 H) (periplasm), encoded by dctA-I or dctA-II or dctA-III.
- 5-Methylcytosine [periplasm] + H+ [periplasm] => 5-Methylcytosine [cytosol] + H+ [cytosol]. Cytosine transport in via proton symport  periplasm, encoded by codB.
- Methanol [periplasm] <=> Methanol [cytosol]. Methanol reversible transport via diffusion (periplasm), encoded by PP_s0001.
- ATP [cytosol] + H2O [cytosol] + D-Methionine [periplasm] => ADP [cytosol] + H+ [cytosol] + D-Methionine [cytosol] + Phosphate [cytosol]. D-methionine transport via ABC system (periplasm), encoded by (metI and metN and metQ) or (metP and metNB and PP_0221).
- Magnesium [periplasm] => Magnesium [cytosol]. Magnesium (+2) transport in via diffusion, encoded by mgtE or PP_1843.
- H+ [periplasm] + S-Methyl-L-methionine [periplasm] => H+ [cytosol] + S-Methyl-L-methionine [cytosol]. S-methylmethionine permease (periplasm), encoded by mmuP.
- M-Xylene [periplasm] <=> M-Xylene [cytosol]. Passive diffusion, no gene assigned.
- H+ [periplasm] + Nicotinate [periplasm] <=> H+ [cytosol] + Nicotinate [cytosol]. Nicotinic acid transport via proton symport  periplasm, encoded by nicT.
- 3 H+ [periplasm] + 2 Sodium [cytosol] => 3 H+ [cytosol] + 2 Sodium [periplasm]. Sodium proton antiporter (H:NA is 1.5) (periplasm), encoded by nhaB.
- H+ [periplasm] + Sodium [cytosol] <=> H+ [cytosol] + Sodium [periplasm]. Sodium transport out via proton antiport (cytoplasm to periplasm), encoded by PP_1587 or nhaP.
- 2 H+ [periplasm] + Sodium [cytosol] => 2 H+ [cytosol] + Sodium [periplasm]. Sodium proton antiporter (H:NA is 2) (periplasm), encoded by nhaA-I or nhaA-II.
- H+ [periplasm] + Sodium [cytosol] => H+ [cytosol] + Sodium [periplasm]. Sodium transport out via proton antiport (cytoplasm to periplasm), encoded by mrpAB and mrpC and mrpD and mrpE and mrpF and mrpG.
- H+ [periplasm] + Ammonium [cytosol] => H+ [cytosol] + Ammonium [periplasm]. Ammonia transport out via proton antiport, encoded by cvrA.
- Ammonium [periplasm] <=> Ammonium [cytosol]. Ammonia reversible transport (periplasm), encoded by amtB or PP_2106.
- Nickel [periplasm] => Nickel [cytosol]. Nickel (+2) transport in via permease (no H+), encoded by PP_1843.
- H+ [periplasm] + Nitrite [periplasm] <=> H+ [cytosol] + Nitrite [cytosol]. Nitrite transport in via proton symport, reversible (periplasm), encoded by yfdC or nasA.
- H+ [periplasm] + Nitrate [periplasm] => H+ [cytosol] + Nitrate [cytosol]. Nitrate transport in via proton symport (periplasm), encoded by nasA.
- Nitric oxide [periplasm] <=> Nitric oxide [cytosol]. NO transport (diffusion), no gene assigned.
- O2 [periplasm] <=> O2 [cytosol]. O2 transport via diffusion (periplasm), encoded by PP_s0001.
- 2 H+ [periplasm] + Oxaloacetate [periplasm] => 2 H+ [cytosol] + Oxaloacetate [cytosol]. Oxaloacetate transport via proton symport 2 H  periplasm, encoded by dctA-I.
- 2 H+ [periplasm] + Orotate [periplasm] => 2 H+ [cytosol] + Orotate [cytosol]. Orotate transport via proton symport (2 H) (periplasm), encoded by dctA-II or dctA-III.
- H+ [cytosol] + Oxalate [periplasm] <=> H+ [periplasm] + Oxalate [cytosol]. OxalateH antiporter  periplasm, no gene assigned.
- O methyltoluene [periplasm] => O methyltoluene [cytosol]. Methyltoluene passive diffusion, no gene assigned.
- Sodium [periplasm] + Phenylacetic acid [periplasm] <=> Sodium [cytosol] + Phenylacetic acid [cytosol]. Phenylacetic acid transport via sodium symport MSF, encoded by actP-III.
- Sodium [periplasm] + Propionate (n-C3:0) [periplasm] => Sodium [cytosol] + Propionate (n-C3:0) [cytosol]. Na+/Propionate symporter (periplasm), no gene assigned.
- Pb2 [periplasm] => Pb2 [cytosol]. Lead transport diffusion, no gene assigned.
- ATP [cytosol] + H2O [cytosol] + Protoheme [periplasm] => ADP [cytosol] + H+ [cytosol] + Protoheme [cytosol] + Phosphate [cytosol]. Protoheme transport via ABC system  periplasm to cytosol, encoded by PP_4689 and hmuV and PP_4688 and PP_4686.
- H+ [periplasm] + L-Phenylalanine [periplasm] <=> H+ [cytosol] + L-Phenylalanine [cytosol]. L-phenylalanine reversible transport via proton symport (periplasm), encoded by yhhS or aroP-II or aroP-I.
- H+ [periplasm] + Phenylpyruvate [periplasm] <=> H+ [cytosol] + Phenylpyruvate [cytosol]. Phenylpyruvate transport in via proton symport, no gene assigned.
- H+ [periplasm] + Phosphate [periplasm] <=> H+ [cytosol] + Phosphate [cytosol]. Phosphate reversible transport via symport (periplasm), encoded by pitB or PP_4103.
- 3 Sodium [periplasm] + Phosphate [periplasm] => 3 Sodium [cytosol] + Phosphate [cytosol]. Phosphate transport in via three Na+ symporter (periplasm), encoded by yjbB. Closed in the default model.
- Sodium [periplasm] + (R)-Pantothenate [periplasm] => Sodium [cytosol] + (R)-Pantothenate [cytosol]. Pantothenate sodium symporter (periplasm), encoded by PP_4524.
- Reduced pyrroloquinoline-quinone [cytosol] <=> Reduced pyrroloquinoline-quinone [periplasm]. Pyrrolo quinoline quinone transport inner membrane, no gene assigned.
- Pyrroloquinoline-quinone [cytosol] <=> Pyrroloquinoline-quinone [periplasm]. Pyrrolo quinoline quinone transport inner membrane, no gene assigned.
- H+ [periplasm] + L-Proline [periplasm] => H+ [cytosol] + L-Proline [cytosol]. L-proline reversible transport via proton symport (periplasm), encoded by proP or proY or ytnA.
- Sodium [periplasm] + L-Proline [periplasm] => Sodium [cytosol] + L-Proline [cytosol]. Na+/Proline-L symporter (periplasm), encoded by putP.
- H+ [periplasm] + Putrescine [periplasm] => H+ [cytosol] + Putrescine [cytosol]. Putrescine transport in via proton symport, encoded by puuP or PP_2586 or PP_2802.
- Pyridoxamine [periplasm] => Pyridoxamine [cytosol]. Pyridoxamine import, no gene assigned.
- H+ [periplasm] + Pyruvate [periplasm] <=> H+ [cytosol] + Pyruvate [cytosol]. Pyruvate reversible transport via proton symport (periplasm), no gene assigned.
- P-methyltoluene [periplasm] => P-methyltoluene [cytosol]. P methyltoluene passive diffusion, no gene assigned.
- H+ [periplasm] + Quinate [periplasm] <=> H+ [cytosol] + Quinate [cytosol]. Quinateproton symport transport, encoded by PP_2553.
- 3 hydroxydecanoic acid [periplasm] <=> 3 hydroxydecanoic acid [cytosol]. R 3 Hydroxy acid transport diffusion C100   periplasm, no gene assigned.
- 3 Hydroxy 4Z decenic acid [periplasm] <=> 3 Hydroxy 4Z decenic acid [cytosol]. R 3 Hydroxy acid transport diffusion C101   periplasm, no gene assigned.
- 3 Hydroxydodecanoic acid [periplasm] <=> 3 Hydroxydodecanoic acid [cytosol]. R 3 Hydroxy acid transport diffusion C120   periplasm, no gene assigned.
- 3 Hydroxydodecanoic 6 en acid [periplasm] <=> 3 Hydroxydodecanoic 6 en acid [cytosol]. R 3 Hydroxy acid transport diffusion C121d6   periplasm, no gene assigned.
- 3 Hydroxydodecanoic 5 en acid [periplasm] <=> 3 Hydroxydodecanoic 5 en acid [cytosol]. R 3 Hydroxy acid transport diffusion C121   periplasm, no gene assigned.
- 3 Hydroxytetradecanoic acid [periplasm] <=> 3 Hydroxytetradecanoic acid [cytosol]. R 3 Hydroxy acid transport diffusion C140   periplasm, no gene assigned.
- 3 hydroxy 5Z tetradecenic acid [periplasm] <=> 3 hydroxy 5Z tetradecenic acid [cytosol]. R 3 Hydroxy acid transport diffusion C141   periplasm, no gene assigned.
- 3 hydroxy cis myristol 7 en [periplasm] <=> 3 hydroxy cis myristol 7 en [cytosol]. R 3 Hydroxy acid transport diffusion C141   periplasm, no gene assigned.
- 3 hydroxy 5Z 8Z tetradecedienic acid [periplasm] <=> 3 hydroxy 5Z 8Z tetradecedienic acid [cytosol]. R 3 Hydroxy acid transport diffusion C142   periplasm, no gene assigned.
- 3 Hydroxyhexadecanoic acid [periplasm] <=> 3 Hydroxyhexadecanoic acid [cytosol]. R 3 Hydroxy acid transport diffusion C160   periplasm, no gene assigned.
- (R)-3-Hydroxybutanoate [periplasm] <=> (R)-3-Hydroxybutanoate [cytosol]. R 3 Hydroxy acid transport diffusion C40   periplasm, no gene assigned.
- 3 Hydroxypentanoic acid [periplasm] <=> 3 Hydroxypentanoic acid [cytosol]. R 3 Hydroxy acid transport diffusion C50   periplasm, no gene assigned.
- 3 hydroxyhexanoic acid [periplasm] <=> 3 hydroxyhexanoic acid [cytosol]. R 3 Hydroxy acid transport diffusion C60   periplasm, no gene assigned.
- 3 hydroxyheptanoic acid [periplasm] <=> 3 hydroxyheptanoic acid [cytosol]. R 3 Hydroxy acid transport diffusion C70   periplasm, no gene assigned.
- 3 hydroxyoctanoic acid [periplasm] <=> 3 hydroxyoctanoic acid [cytosol]. R 3 Hydroxy acid transport diffusion C80   periplasm, no gene assigned.
- 3 hydroxynonanoic acid [periplasm] <=> 3 hydroxynonanoic acid [cytosol]. R 3 Hydroxy acid transport diffusion C90   periplasm, no gene assigned.
- 3 Hydroxy 10 phenyldecanoic acid [periplasm] <=> 3 Hydroxy 10 phenyldecanoic acid [cytosol]. R 3 Hydroxyphenyl acid transport diffusion C100   periplasm, no gene assigned.
- 3 Hydroxyphenylbutanoic acid [periplasm] <=> 3 Hydroxyphenylbutanoic acid [cytosol]. R 3 Hydroxyphenyl acid transport diffusion C40   periplasm, no gene assigned.
- 3 Hydroxy 5 phenylpentanoic acic [periplasm] <=> 3 Hydroxy 5 phenylpentanoic acic [cytosol]. R 3 Hydroxyphenyl acid transport diffusion C50   periplasm, no gene assigned.
- 3 Hydroxy 6 phenylhexanoic acid [periplasm] <=> 3 Hydroxy 6 phenylhexanoic acid [cytosol]. R 3 Hydroxyphenyl acid transport diffusion C60   periplasm, no gene assigned.
- 3 Hydroxy 7 phenylheptanoic acid [periplasm] <=> 3 Hydroxy 7 phenylheptanoic acid [cytosol]. R 3 Hydroxyphenyl acid transport diffusion C70   periplasm, no gene assigned.
- 3 Hydroxy 8 phenyloctanoic acid [periplasm] <=> 3 Hydroxy 8 phenyloctanoic acid [cytosol]. R 3 Hydroxyphenyl acid transport diffusion C80   periplasm, no gene assigned.
- 3 Hydroxy 9 phenylnonanoic acid [periplasm] <=> 3 Hydroxy 9 phenylnonanoic acid [cytosol]. R 3 Hydroxyphenyl acid transport diffusion C90   periplasm, no gene assigned.
- 3 Hydroxy 4 acetylthiobutanoic acid [periplasm] <=> 3 Hydroxy 4 acetylthiobutanoic acid [cytosol]. R 3 Hydroxyacetylthio acid transport diffusion C40   periplasm, no gene assigned.
- 3 Hydroxy 6acetylthiohexanoic acid [periplasm] <=> 3 Hydroxy 6acetylthiohexanoic acid [cytosol]. R 3 Hydroxyacetylthio acid transport diffusion C60   periplasm, no gene assigned.
- H+ [periplasm] + Antimonite [periplasm] => H+ [cytosol] + Antimonite [cytosol]. Antimonite ireversible transport via symport  periplasm, no gene assigned.
- H+ [periplasm] + L-Serine [periplasm] <=> H+ [cytosol] + L-Serine [cytosol]. L-serine reversible transport via proton symport (periplasm), encoded by sdaC.
- Sodium [periplasm] + L-Serine [periplasm] => Sodium [cytosol] + L-Serine [cytosol]. L-serine via sodium symport (periplasm), encoded by sstT.
- H+ [periplasm] + Shikimate [periplasm] => H+ [cytosol] + Shikimate [cytosol]. Shikimate transport in via proton symport (periplasm), encoded by PP_2553.
- Sulfur dioxide [periplasm] <=> Sulfur dioxide [cytosol]. SO2 transport via diffusion (periplasm), encoded by PP_s0001.
- H+ [periplasm] + Sulfate [periplasm] => H+ [cytosol] + Sulfate [cytosol]. Sulfate transport in via proton symport (periplasm to cytoplasm), encoded by PP_0718 or PP_1407.
- Sodium [periplasm] + Sulfate [periplasm] => Sodium [cytosol] + Sulfate [cytosol]. Sulfate transport via sodium symport, encoded by yfbS.
- 2 H+ [periplasm] + Succinate [periplasm] => 2 H+ [cytosol] + Succinate [cytosol]. Succinate transport via proton symport (2 H) (periplasm), encoded by dctA-I or dctA-II or dctA-III.
- Trans 4 Hydroxycinnamate [periplasm] <=> Trans 4 Hydroxycinnamate [cytosol]. T4HCINNM transport via diffusion  periplasm, no gene assigned.
- Thiocyanate [periplasm] <=> Thiocyanate [cytosol]. Thiocyanate transport via diffusion  periplasm to periplasm, encoded by PP_s0001.
- H+ [periplasm] + Thymine [periplasm] => H+ [cytosol] + Thymine [cytosol]. Thymine transport out via proton antiport  periplasm, encoded by pydP.
- 2 4 6 Trinitrotoluene [periplasm] => 2 4 6 Trinitrotoluene [cytosol]. Trinitrotoluene transport via diffusion  periplasm to cytosol  irreversible, no gene assigned.
- Toluene [periplasm] => Toluene [cytosol]. Toluene transport via diffusion, no gene assigned.
- H+ [periplasm] + L-Tryptophan [periplasm] <=> H+ [cytosol] + L-Tryptophan [cytosol]. L-tryptophan reversible transport via proton symport (periplasm), encoded by aroP-I or yhhS.
- H+ [periplasm] + Tetracycline [periplasm] => H+ [cytosol] + Tetracycline [cytosol]. Tetracycline transport, no gene assigned.
- H+ [periplasm] + L-Tyrosine [periplasm] <=> H+ [cytosol] + L-Tyrosine [cytosol]. L-tyrosine reversible transport via proton symport (periplasm), encoded by yhhS or aroP-II or aroP-I.
- 4-Hydroxybenzoate [periplasm] + H+ [periplasm] <=> 4-Hydroxybenzoate [cytosol] + H+ [cytosol]. UHBZ1t LPAREN pp RPAREN, encoded by pcaK.
- H+ [periplasm] + Uracil [periplasm] => H+ [cytosol] + Uracil [cytosol]. Uracil transport in via proton symport (periplasm), encoded by uraA or uacT or xanP or PP_4643.
- 2 H+ [periplasm] + Urea [periplasm] => 2 H+ [cytosol] + Urea [cytosol]. Urea reversible transport via proton symport  2 H, encoded by PP_4302.
- Urea [periplasm] <=> Urea [cytosol]. Urea transport via facilitate diffusion (periplasm), encoded by glpF.
- H+ [periplasm] + Uridine [periplasm] <=> H+ [cytosol] + Uridine [cytosol]. Uridine transport in via proton symport (periplasm), no gene assigned.
- H+ [periplasm] + L-Valine [periplasm] <=> H+ [cytosol] + L-Valine [cytosol]. L-valine reversible transport via proton symport (periplasm), encoded by brnQ.
- H+ [periplasm] + Vanillate [periplasm] <=> H+ [cytosol] + Vanillate [cytosol]. Vanillateproton symport transport, encoded by PP_3740.
- H+ [periplasm] + Vanillin [periplasm] <=> H+ [cytosol] + Vanillin [cytosol]. Vanillinproton symport transport, encoded by PP_3740.
- H+ [periplasm] + Xanthine [periplasm] => H+ [cytosol] + Xanthine [cytosol]. Xanthine transport in via proton symport (periplasm), encoded by xanP or uraA or uacT or PP_4643.
- 4 Hydroxypentanoate [periplasm] + Sodium [periplasm] => 4 Hydroxypentanoate [cytosol] + Sodium [cytosol]. 4 Hydroxypentanoate transport via Na symport, encoded by PP_2796 and actP-II.
- 4 Oxopentanoate [periplasm] + Sodium [periplasm] => 4 Oxopentanoate [cytosol] + Sodium [cytosol]. 4 Oxopentanoate transport via Na symport, encoded by PP_2796 and actP-II.
- N Acetylmethionine sulfoximine [periplasm] <=> N Acetylmethionine sulfoximine [cytosol]. N Acetylmethionine sulfoximine transport citoplasm, no gene assigned.
- N Acetylphosphinothricin [periplasm] <=> N Acetylphosphinothricin [cytosol]. N Acetylphosphinothricin transport citoplasm, no gene assigned.
- 2 Decanone [periplasm] <=> 2 Decanone [cytosol]. D2ONE transport via diffusion periplasm, no gene assigned.
- 3 Decanone [periplasm] <=> 3 Decanone [cytosol]. D3ONE transport via diffusion periplasm, no gene assigned.
- 4 Decanone [periplasm] <=> 4 Decanone [cytosol]. D4ONE transport via diffusion periplasm, no gene assigned.
- Methionine sulfoximine [periplasm] <=> Methionine sulfoximine [cytosol]. Methionine sulfoximine transport citoplasm, no gene assigned.
- 2 Nonanone [periplasm] <=> 2 Nonanone [cytosol]. N2ONE transport via diffusion periplasm, no gene assigned.
- L Phosphinothricin [periplasm] <=> L Phosphinothricin [cytosol]. L Phosphinothricin transport citoplasm, no gene assigned.
- 2 Undecanone [periplasm] <=> 2 Undecanone [cytosol]. UND2ONE transport via diffusion periplasm, no gene assigned.
- 6-Hydroxynicotinate [periplasm] + H+ [periplasm] <=> 6-Hydroxynicotinate [cytosol] + H+ [cytosol]. 6 Hydroxy Nicotinic acid transport via proton symport  periplasm, encoded by nicT.
- 4-Aminobutanoate [periplasm] + H+ [periplasm] => 4-Aminobutanoate [cytosol] + H+ [cytosol]. 4-aminobutyrate transport in via proton symport (periplasm), encoded by gabP-IV or gabP-II or gabP-III or gabP-V.
- Acetoacetate [periplasm] + H+ [periplasm] <=> Acetoacetate [cytosol] + H+ [cytosol]. Acetoacetate transport via proton symport  (periplasm), encoded by PP_3124.
- Acetaldehyde [periplasm] <=> Acetaldehyde [cytosol]. Acetaldehyde reversible transport (periplasm), no gene assigned.
- R Acetoin [periplasm] + H+ [periplasm] => R Acetoin [cytosol] + H+ [cytosol]. R  acetoin transport via proton symport  periplasm, no gene assigned.
- Acetate [periplasm] + H+ [periplasm] <=> Acetate [cytosol] + H+ [cytosol]. Acetate reversible transport via proton symport (periplasm), no gene assigned.
- Acetate [periplasm] + Sodium [periplasm] => Acetate [cytosol] + Sodium [cytosol]. Na+/Acetate symport (periplasm), encoded by actP-I.
- Acetate [periplasm] + 2 H+ [periplasm] => Acetate [cytosol] + 2 H+ [cytosol]. Acetate transport in via proton symport, encoded by dctA-I.
- Adenine [periplasm] + H+ [periplasm] <=> Adenine [cytosol] + H+ [cytosol]. Adenine transport via proton symport (reversible) (periplasm), encoded by purP.
- N-Acetyl-D-glucosamine(anhydrous)N-Acetylmuramyl-tripeptide [periplasm] + H+ [periplasm] => N-Acetyl-D-glucosamine(anhydrous)N-Acetylmuramyl-tripeptide [cytosol] + H+ [cytosol]. GlcNAc-anhMurNAc tripeptide transport in via proton symport (periplasm), encoded by ampG.
- N-Acetyl-D-glucosamine(anhydrous)N-Acetylmuramyl-tetrapeptide [periplasm] + H+ [periplasm] => N-Acetyl-D-glucosamine(anhydrous)N-Acetylmuramyl-tetrapeptide [cytosol] + H+ [cytosol]. GlcNAc-anhMurNAc tetrapeptide transport in via proton symport (periplasm), encoded by ampG.
- N-Acetyl-D-glucosamine(anhydrous)N-Acetylmuramic acid [periplasm] + H+ [periplasm] => N-Acetyl-D-glucosamine(anhydrous)N-Acetylmuramic acid [cytosol] + H+ [cytosol]. GlcNAc-anhMurNAc transport in via proton symport (periplasm), encoded by ampG.
- Silver [periplasm] => Silver [cytosol]. Copper transport in via permease  no H, no gene assigned.
- 2-Oxoglutarate [periplasm] + H+ [periplasm] <=> 2-Oxoglutarate [cytosol] + H+ [cytosol]. 2-oxoglutarate reversible transport via symport (periplasm), encoded by kgtP.
- L-Alanine [periplasm] + H+ [periplasm] => L-Alanine [cytosol] + H+ [cytosol]. L-alanine transport in via proton symport (periplasm), encoded by cycA.
- L-Alanine [periplasm] + Sodium [periplasm] => L-Alanine [cytosol] + Sodium [cytosol]. L-alanine transport in via sodium symport (periplasm), encoded by PP_0496.
- L-Aspartate [periplasm] + H+ [periplasm] => L-Aspartate [cytosol] + H+ [cytosol]. L-aspartate transport in via proton symport (periplasm), encoded by gltP.
- Beta-Alanine [periplasm] + H+ [periplasm] => Beta-Alanine [cytosol] + H+ [cytosol]. Beta-alanine transport in via proton symport (periplasm), encoded by cycA or gabP-I.
- (R)-3-Hydroxybutanoate [periplasm] + H+ [periplasm] => (R)-3-Hydroxybutanoate [cytosol] + H+ [cytosol]. Transport of (r)-3-hydroxybutanoate [extraorganism-cytosol](passive), encoded by bhbP.
- Biliverdin cytosol [periplasm] <=> Biliverdin cytosol [cytosol]. Biliverdin transport via diffusion  periplasm to cytoplasm, no gene assigned.
- R R 2 3 Butanediol [periplasm] <=> R R 2 3 Butanediol [cytosol]. Butanediol  pasive diffusion, no gene assigned.
- Biotin [periplasm] + H+ [periplasm] => Biotin [cytosol] + H+ [cytosol]. Biotin transport via proton symport (periplasm), no gene assigned.
- Choline [periplasm] + Sodium [periplasm] => Choline [cytosol] + Sodium [cytosol]. Choline  sodium cotransport, encoded by betT-I or betT-II or betT-III or PP_5374.
- Chorismate [periplasm] + H+ [periplasm] <=> Chorismate [cytosol] + H+ [cytosol]. Chorismate reversible transport via proton symport  periplasm, no gene assigned.
- Trans-Cinnamate [cytosol] <=> Trans-Cinnamate [periplasm]. Cinnamic acid transport  diffusion  periplasm, no gene assigned.
- Citrate [periplasm] + Sodium [periplasm] => Citrate [cytosol] + Sodium [cytosol]. Citrate transport via sodium symport  periplasm, encoded by PP_1416 and PP_1417 and PP_1418.
- Citrate [periplasm] + H+ [periplasm] <=> Citrate [cytosol] + H+ [cytosol]. Citrate proton symport periplasm, encoded by PP_2703 or yraO or citN.
- 2 Chloride [periplasm] + H+ [cytosol] => 2 Chloride [cytosol] + H+ [periplasm]. Chloride transport out via proton antiport (2:1) (periplasm), encoded by PP_3959.
- Chloramphenicol [periplasm] => Chloramphenicol [cytosol]. Chloramphenicol transport via diffusion  periplasm to cytosol, no gene assigned.
- CO2 [periplasm] <=> CO2 [cytosol]. CO2 transporter via diffusion (periplasm), encoded by PP_s0001.
- Co2+ [periplasm] => Co2+ [cytosol]. Cobalt transport in via permease (no H+), encoded by PP_2955 or PP_1843.
- Coniferol [periplasm] <=> Coniferol [cytosol]. Conyferyl alcohol transport via diffusion   periplasm, no gene assigned.
- Carbon monoxide [periplasm] <=> Carbon monoxide [cytosol]. Co transport via diffusion (periplasm to cytosol), encoded by PP_s0001.
- D-Alanine [periplasm] + H+ [periplasm] => D-Alanine [cytosol] + H+ [cytosol]. D-alanine transport in via proton symport (periplasm), encoded by cycA.
- Dopamine [periplasm] <=> Dopamine [cytosol]. DOPA transport  periplasm, no gene assigned.
- H+ [periplasm] + D-phenylalanine [periplasm] <=> H+ [cytosol] + D-phenylalanine [cytosol]. D phenylalanine reversible transport via proton symport  periplasm, no gene assigned.
- H+ [periplasm] + D-Serine [periplasm] => H+ [cytosol] + D-Serine [cytosol]. D-serine transport in via proton symport (periplasm), encoded by cycA.
- H+ [periplasm] + D Tyrosine [periplasm] <=> H+ [cytosol] + D Tyrosine [cytosol]. D tyrosine reversible transport via proton symport  periplasm, no gene assigned.
- H+ [periplasm] + D-Lactate [periplasm] <=> H+ [cytosol] + D-Lactate [cytosol]. D-lactate transport via proton symport (periplasm), encoded by lldP.
- 3-Methylbutanoic acid [periplasm] + H+ [periplasm] => 3-Methylbutanoic acid [cytosol] + H+ [cytosol]. H+/Isovalerate symport (periplasm), no gene assigned.
- 3-Oxoadipate [periplasm] + H+ [periplasm] <=> 3-Oxoadipate [cytosol] + H+ [cytosol]. 3OXOADPt LPAREN pp RPAREN, encoded by pcaT.
- 3,4-Dihydroxybenzoate [periplasm] + H+ [periplasm] <=> 3,4-Dihydroxybenzoate [cytosol] + H+ [cytosol]. 3,4DHBZ1t LPAREN pp RPAREN, encoded by pcaK.
- H+ [periplasm] + L-Homoserine [cytosol] => H+ [cytosol] + L-Homoserine [periplasm]. L-homoserineserine efflux via proton symport, encoded by rhtA.
- H+ [periplasm] + L-Homoserine [periplasm] => H+ [cytosol] + L-Homoserine [cytosol]. L homoserine via proton symport, no gene assigned.
- H+ [periplasm] + Potassium [periplasm] => H+ [cytosol] + Potassium [cytosol]. Potassium transport in via proton symport (periplasm), encoded by kup or (trkA and trkH-I) or (trkA and trkH-II).
- H+ [periplasm] + Potassium [cytosol] => H+ [cytosol] + Potassium [periplasm]. Potassium transport out via proton antiport (periplasm), encoded by kefB-III or cvrA or (mrpAB and mrpC and mrpD and mrpE and mrpF and mrpG) or kefB-I or kefB-II.
- H+ [periplasm] + L-Threonine [cytosol] => H+ [cytosol] + L-Threonine [periplasm]. L-threonine efflux transport via proton antiport (periplasm), encoded by rhtA.
- Sodium [periplasm] + L-Threonine [periplasm] => Sodium [cytosol] + L-Threonine [cytosol]. L-threonine  via sodium symport (periplasm), encoded by sstT.

Genes: kguT, PP_1416, PP_1417, PP_1418, eamA, PP_4309, arcD-I, arcD-II, rocE, pitB, PP_4103, benK, dctA-I, PP_0928, PP_3666, codB, PP_3751, PP_0970, PP_0544, PP_s0001, pvdE, yfdC, gudP, PP_4758, PP_1710, PP_1167, dctP, PP_1168, PP_2519, PP_2673, PP_2676, gntT, PP_0652, kgtP, gltP, gltS, glpF, proP, betT-II, betT-I, betT-III, PP_5374, lldP, actP-I, cycA, PP_0496, uacT, PP_4284, aqpZ, aroP-I, yhhS, rhtA, yraO, citN, PP_2703, brnQ, kup, trkA, trkH-I, trkH-II, kefB-III, cvrA, mrpAB, mrpC, mrpD, mrpE, mrpF, mrpG, kefB-I, kefB-II, dctA-II, dctA-III, metI, metN, metQ, metP, metNB, PP_0221, mgtE, PP_1843, mmuP, nicT, nhaB, PP_1587, nhaP, nhaA-I, nhaA-II, amtB, PP_2106, nasA, actP-III, PP_4689, hmuV, PP_4688, PP_4686, aroP-II, yjbB, PP_4524, proY, ytnA, putP, puuP, PP_2586, PP_2802, PP_2553, sdaC, sstT, PP_0718, PP_1407, yfbS, pydP, pcaK, uraA, xanP, PP_4643, PP_4302, PP_3740, PP_2796, actP-II, gabP-IV, gabP-II, gabP-III, gabP-V, PP_3124, purP, ampG, gabP-I, bhbP, PP_3959, PP_2955, pcaT

Subsystem: Transport, Inner Membrane